Candidate Homo sapiens genes, from OCR of the figure and alias matching: IFNAR2, JAK1, IFNAR1, TYK2, STAT1, SET, SETD2, DNMT3A, DNMT3B, IRF9, MX2

Caption: Molecular pathway governing the cutaneous methylation pattern in the skin layer. Upon interferon (IFN) binding to the receptor complex IFNAR1/IFNAR2, the JAK1–STAT1 signaling axis is activated, leading to STAT1 phosphorylation (P) and nuclear translocation. Inside the nucleus, DNA methyltransferases DNMT3A and DNMT3B, together with the histone methyltransferase SETD2, are recruited to the ISRE region. SETD2 catalyzes H3K36me3 (trimethylation of histone H3 at lysine 36), which cooperates with DNA methylation (Me) and histone lactylation (Ac) to induce the expression of interferon-stimulated genes (ISGs) such as MX2. The diagram also highlights metabolic cofactors potentially supplied by mitochondria, the N-terminal histone sequence (N-terminal SG), and ubiquitination (Ub) sites
Paper: Epigenetic regulatory mechanisms of autoimmune skin diseases: novel biomarkers and therapeutic prospects. Xingyue Lai, et al. Clin Epigenetics. 2025;17(NA). PMC12577000, F2
Pathway figure: Molecular pathway governing the cutaneous methylation pattern in the skin layer
